2-dehydro-3-deoxy-D-gluconate degradation in Pseudomonas aeruginosa (strain ATCC 15692 / DSM 22644 / CIP 104116 / JCM 14847 / LMG 12228 / 1C / PRS 101 / PAO1)

Class: Carbohydrate acid metabolism

Sub-pathway: D-glyceraldehyde 3-phosphate and pyruvate from 2-dehydro-3-deoxy-D-gluconate
Step 2 of 2: 2-dehydro-3-deoxy-phosphogluconate aldolase, gene eda (PA3181), UniProt O68283, EC 4.1.2.14
  2-dehydro-3-deoxy-6-phospho-D-gluconate = D-glyceraldehyde 3-phosphate + pyruvate [RHEA:17089]
  Function: Involved in the degradation of glucose via the Entner-Doudoroff pathway (By similarity). Catalyzes the reversible, stereospecific retro-aldol cleavage of 2-keto-3-deoxy-6-phosphogluconate (KDPG) to pyruvate and D-glyceraldehyde-3-phosphate (By similarity).
  Evidence for the pathway: by similarity
